purine metabolism in Escherichia coli W
Subsystem of iECW_1372, a genome-scale metabolic model of Escherichia coli W. It holds 1 reaction and 1 gene.

1. Deoxyadenylate kinase (DADK_copy2), EC 2.7.4.11, 2.7.4.13, 2.7.4.3
   ATP + DAMP <=> ADP + DADP  (cytosol)
   Genes: cca [ECW_m3323]